MNXR133298: primary-amine oxidase

Reaction: H(+) + 2-Pyridinemethanamine + O2 + H2O = picolinal + NH4(+) + H2O2
Mass and charge balanced.
Compounds:
- H(+) (MNXM1; mnx:PROTON), H, charge 1, SMILES [H+]
- 2-Pyridinemethanamine (MNXM35438; chebi:81387), C6H8N2, charge 0, SMILES NCC1=CC=CC=N1
- O2 (MNXM735438; chebi:15379), O2, charge 0, SMILES O=O
- H2O (WATER; mnx:WATER), H2O, charge 0, SMILES [H]O[H]
- picolinal (MNXM35437; chebi:73012), C6H5NO, charge 0, SMILES O=CC1=CC=CC=N1
- NH4(+) (MNXM729302; chebi:28938), H4N, charge 1, SMILES [H][N+]([H])([H])[H]
- H2O2 (MNXM732620; chebi:16240), H2O2, charge 0, SMILES [H]OO[H]
EC numbers: 1.4.3.21 (primary-amine oxidase)

The same reaction in each source database:
- SABIO-RK 7225: H2O + O2 + 2-Aminomethylpyridine = NH3 + H2O2 + Pyridine-2-aldehyde
